N(7)-methylguanine-tRNA biosynthesis in Yersinia pestis bv. Antiqua (strain Antiqua)

Class: tRNA modification

Member: tRNA (guanine-N(7)-)-methyltransferase, gene trmB (YPA_0313), UniProt Q1CB91, EC 2.1.1.33
  guanosine(46) in tRNA + S-adenosyl-L-methionine = N(7)-methylguanosine(46) in tRNA + S-adenosyl-L-homocysteine [RHEA:42708]
  Function: Catalyzes the formation of N(7)-methylguanine at position 46 (m7G46) in tRNA.
  Evidence for the pathway: by sequence model
